RHEA:55056: 12-hydroxyjasmonoyl-L-amino acid 12-hydroxylase

Enzyme classification: EC 1.14.14.49, 12-hydroxyjasmonoyl-L-amino acid 12-hydroxylase
Equation: a 12-hydroxyjasmonyl-L-alpha-amino acid + 2 reduced [NADPH--hemoprotein reductase] + 2 O2 = a 12-hydroxy-12-oxojasmonyl-L-alpha-amino acid + 2 oxidized [NADPH--hemoprotein reductase] + 3 H2O + 3 H(+)
Left side:
- a 12-hydroxyjasmonyl-L-alpha-amino acid [N-(12-hydroxyjasmonyl)-L-α-amino acid anion]: CHEBI:138374; formula C14H19NO5R, charge -1; SMILES *[C@H](NC(=O)CC1CCC(=O)C1C/C=C\CCO)C(=O)[O-]
- 2 x reduced [NADPH--hemoprotein reductase]: GENERIC:11964; reactive part FMNH2 (CHEBI:57618)
- 2 x O2 [dioxygen]: CHEBI:15379; formula O2, charge 0; SMILES O=O
Right side:
- a 12-hydroxy-12-oxojasmonyl-L-alpha-amino acid [N-(12-hydroxy-12-oxojasmonyl)-L-α-amino acid dianion]: CHEBI:138464; formula C14H16NO6R, charge -2; SMILES *[C@H](NC(=O)CC1CCC(=O)C1C/C=C\CC(=O)[O-])C(=O)[O-]
- 2 x oxidized [NADPH--hemoprotein reductase]: GENERIC:11965; reactive part FMN (CHEBI:58210)
- 3 x H2O [water]: CHEBI:15377; formula H2O, charge 0; SMILES O
- 3 x H(+) [hydron]: CHEBI:15378; formula H, charge 1; SMILES [H+]
Reaction SMILES (left to right): *[C@H](NC(=O)CC1CCC(=O)C1C/C=C\CCO)C(=O)[O-].CC1=C(C)C=C2C(=C1)NC1=C(NC(=O)NC1=O)N2C[C@H](O)[C@H](O)[C@H](O)COP(=O)([O-])[O-].CC1=C(C)C=C2C(=C1)NC1=C(NC(=O)NC1=O)N2C[C@H](O)[C@H](O)[C@H](O)COP(=O)([O-])[O-].O=O.O=O>>*[C@H](NC(=O)CC1CCC(=O)C1C/C=C\CC(=O)[O-])C(=O)[O-].CC1=C(C)C=C2C(=C1)/N=C1/C(=O)[N-]C(=O)N=C1N2C[C@H](O)[C@H](O)[C@H](O)COP(=O)([O-])[O-].CC1=C(C)C=C2C(=C1)/N=C1/C(=O)[N-]C(=O)N=C1N2C[C@H](O)[C@H](O)[C@H](O)COP(=O)([O-])[O-].[H]O[H].[H]O[H].[H]O[H].[H+].[H+].[H+]
Status: approved, chemically balanced.
Cross-references: MetaCyc RXN-18490; KEGG R11807
Comment: Multi-step reaction: RHEA:55060 and RHEA:55068

Enzymes curated in Swiss-Prot (1 proteins, 1 organisms):
- Arabidopsis thaliana (Mouse-ear cress): CYP94C1, Cytochrome P450 94C1 (Q9ZUX1; experimental; PMID:22215670, PMID:26164240)

Literature: PMID:27459369, PMID:22215670, PMID:26164240
